PI3K/mTOR signaling at the FSHR
Mapping the Follicle-Stimulating Hormone-Induced Signaling Networks. Pauline Gloaguen, et al. Front Endocrinol (Lausanne). 2011;2:45. PMC3364461, Figure 4

PI3K/mTOR signaling at the FSHR. The PI3K/mTOR pathway plays an important role in FSH-induced actions, including proliferation, regulation of gene transcription as well as of protein translation.

Possible Homo sapiens genes, matched automatically to the figure's text: FSHR, PTEN, GSK3B, TSC2, RHEB, MTOR, RPS6
